Type: protein
Organism: Homo sapiens

Curated causal relations that act on it:
NFKB1 (Nuclear factor NF-kappa-B p105 subunit) increases the expression of [this protein] by transcriptional regulation (indirect).
  Evidence (PMID 12860928; Mus musculus, B-lymphocyte): Upon CD40 signaling, transcription of the [this protein] gene is induced by the nuclear factor (NF)-kappaB transcription factor. Our results show that BCL6 prevents CD40-induced expression of [this protein] by binding its promoter region in vivo and suppressing its transcriptional activation by NF-kappaB. Consistent with a physiologic role for BCL6 in suppressing [this protein], the expression of these two genes is mutually exclusive in B cells, and BCL6-defective mice show increased expression of [this protein] in B cells.

NfKb-p65/p50 (complex: NFKB1, RELA) increases the expression of [this protein] by transcriptional regulation (indirect).
  Evidence (PMID 12860928; Homo sapiens): Upon CD40 signaling, transcription of the [this protein] gene is induced by the nuclear factor (NF)-kappaB transcription factor.

RELA (Transcription factor p65) increases the expression of [this protein] by transcriptional regulation (indirect).
  Evidence (PMID 12860928; Mus musculus): Upon CD40 signaling, transcription of the [this protein] gene is induced by the nuclear factor (NF)-kappaB transcription factor. Our results show that BCL6 prevents CD40-induced expression of [this protein] by binding its promoter region in vivo and suppressing its transcriptional activation by NF-kappaB. Consistent with a physiologic role for BCL6 in suppressing [this protein], the expression of these two genes is mutually exclusive in B cells, and BCL6-defective mice show increased expression of [this protein] in B cells.

sirolimus (chemical) represses the expression of [this protein] (indirect).
  Evidence (PMID 18652845; Homo sapiens): Although RAPA downregulated ILT2, ILT3 and ILT4 expression in DC, the inhibition of T cell proliferation by RAPA-treated DC is predominantly due to the reduction of CD40, [this protein] and CD86 expression rather than the propensity to generate FoxP3 expressing regulatory cells.

BCL6 (B-cell lymphoma 6 protein) represses the expression of [this protein] by transcriptional regulation (indirect).
  Evidence (PMID 12860928; Mus musculus, B-lymphocyte): Upon CD40 signaling, transcription of the [this protein] gene is induced by the nuclear factor (NF)-kappaB transcription factor. Our results show that BCL6 prevents CD40-induced expression of [this protein] by binding its promoter region in vivo and suppressing its transcriptional activation by NF-kappaB. Consistent with a physiologic role for BCL6 in suppressing [this protein], the expression of these two genes is mutually exclusive in B cells, and BCL6-defective mice show increased expression of [this protein] in B cells.

Regulated entity: CD80
Identifier: P33681
Protein name: T-lymphocyte activation antigen CD80